# X-linked retinitis pigmentosa GTPase regulator
KEGG ortholog K19607
Symbol: RPGR

Diseases:
- Cone-rod dystrophy and cone dystrophy (H00481)
- Retinitis pigmentosa (H00527)
- X-linked atrophic macular degeneration (H03005)

Functional classification:
- KEGG Orthology (KO) > Brite Hierarchies > Protein families: signaling and cellular processes > Cilium and associated proteins
- Cilium and associated proteins > Primary cilia and associated proteins > Other primary cilia associated proteins

Genes in model organisms:
- Homo sapiens (human): RPGR
- Mus musculus (house mouse): Rpgr
- Rattus norvegicus (rat): 134484130, Rpgr
- Danio rerio (zebrafish): rpgrb, rpgra

Cross-references:
- GO: 0005085

References:
- Gakovic M et al. The role of RPGR in cilia formation and actin stability. Hum Mol Genet 20:4840-50 (2011) doi:10.1093/hmg/ddr423
